# c-Jun-Atf3 complex

Organism: Rattus norvegicus
Source: CORUM
Cell line: NRK-52E cells
Purification: coimmunoprecipitation
Reference: PMID 24911970

Activating transcription factor 3 and c-Jun physically interact and directly bind to the Klotho promoter through resveratrol stimulation.

Subunits (2):
- Atf3 (activating transcription factor 3): Cyclic AMP-dependent transcription factor ATF-3
- Jun (Jun proto-oncogene, AP-1 transcription factor subunit): Transcription factor AP-1

Functions: regulation of transcription, DNA-templated
